titanium nickelide
Mus musculus, Comparative Toxicogenomics Database, MeSH C040654

Effects on cell and tissue processes:
- titanium nickelide results in decreased nickel cation homeostasis, in Skin (PMID 27452194)
- [titanium nickelide results in decreased nickel cation homeostasis] which results in increased abundance of Nickel, in Skin (PMID 27452194)
